Doxycycline potentiates the anti-proliferation effects of gemcitabine in pancreatic cancer cells
Doxycycline potentiates the anti-proliferation effects of gemcitabine in pancreatic cancer cells. Yong Weon Yi, et al. Am J Cancer Res. 2021;11(7):3515-3536. PMC8332860, F8

Changes in the Necroptosis pathway analyzed by Kyoto Encyclopedia of Genes and Genomes (KEGG) pathway maps of relevant differentially-expressed genes. (A) Changes in the necroptosis pathway induced by gemcitabine alone and (B) in combination with doxycycline compared to the vehicle control.

Text mining of the figure suggests these Homo sapiens genes: MRO, TNF, IFNR, TLR4, H2AX, FADD, TLR3, GEM, USP13, POR, OSM, CAT, IL33, LOX
